Relations of Homo sapiens SLC17A7 in Recon X, through Pathway Commons
The pairs below are inferred automatically from reactions and complexes. Any citations are for those, not for the pair itself.

SLC17A7 catalyses a step that follows the step catalysed by ASNS [PMID 2564390, 2886907, 8632143, 11001057, 11432869, 11698620 and 4 more]; BCAT1 [PMID 6933702, 8632143, 9165094, 11001057, 11432869, 11698620 and 5 more]; CAD [PMID 19472, 4684686, 8619816, 8632143, 11001057, 11432869 and 5 more]; CTPS2 [PMID 8632143, 10899599, 11001057, 11432869, 11698620, 12151341 and 5 more]; FTCD [PMID 7901203, 8632143, 10773664, 11001057, 11432869, 11698620 and 5 more]; GFPT1 [PMID 1460020, 8632143, 10198162, 11001057, 11432869, 11698620 and 6 more]; GFPT2 [PMID 1460020, 8632143, 10198162, 11001057, 11432869, 11698620 and 6 more]; GMPS [PMID 7706277, 8089153, 8632143, 11001057, 11432869, 11698620 and 5 more]; GOT1 [PMID 2225456, 2241899, 3346220, 6930651, 7113743, 7460273 and 11 more]; GPT [PMID 1931970, 11432869, 11863375, 12811560, 15383652]; GPT2 [PMID 11432869, 11863375, 12811560, 15383652]; HACD1 [PMID 8602861, 8661012, 10395894, 10721716, 11432869, 12811560 and 2 more]; HACD2 [PMID 8602861, 8661012, 10395894, 10721716, 11432869, 12811560 and 2 more]; HIBCH [PMID 1968061, 11432869, 12811560, 15383652]; KYAT1 [PMID 8908429, 10559215, 10756023, 11432869, 12811560, 13357462 and 3 more]; NADSYN1 [PMID 8632143, 11001057, 11432869, 11698620, 12151341, 12547821 and 3 more]; NME1 [PMID 1968061, 3511062, 11432869, 12811560, 15383652]; NME1-NME2 [PMID 1968061, 3511062, 11432869, 12811560, 15383652]; NME2 [PMID 1968061, 3511062, 11432869, 12811560, 15383652]; NME3 [PMID 1968061, 3511062, 11432869, 12811560, 15383652]; NME4 [PMID 1968061, 3511062, 11432869, 12811560, 15383652]; NME5 [PMID 1968061, 3511062, 11432869, 12811560, 15383652]; NME6 [PMID 1968061, 3511062, 11432869, 12811560, 15383652]; NME7 [PMID 1968061, 3511062, 11432869, 12811560, 15383652]; OPLAH [PMID 8632143, 9516961, 9751079, 11001057, 11432869, 11698620 and 5 more].
SLC17A7 catalyses a step that follows the step catalysed by PKLR [PMID 1968061, 3511062, 11432869, 12811560, 15383652]; PKM [PMID 1968061, 3511062, 11432869, 12811560, 15383652]; PPAT [PMID 762062, 4348202, 4726295, 8106516, 8380692, 8632143 and 9 more]; SLC1A1 [PMID 7914198, 8632143, 11001057, 11242046, 11432869, 11698620 and 7 more]; SLC1A2 [PMID 7521911, 8632143, 11001057, 11242046, 11432869, 11698620 and 8 more]; SLC1A4 [PMID 11432869, 11824937, 12811560, 14502423, 15383652]; SLC1A6 [PMID 8632143, 11001057, 11242046, 11432869, 11698620, 12151341 and 6 more]; SLC1A7 [PMID 8632143, 11001057, 11242046, 11432869, 11698620, 12151341 and 6 more]; SLC25A12 [PMID 11432869, 12811560, 14598172, 15383652]; SLC25A13 [PMID 11432869, 12811560, 14598172, 15383652]; SLC25A18 [PMID 11432869, 12811560, 14598172, 15383652]; SLC25A20 [PMID 10823827, 11432869, 12811560, 15383652]; SLC25A22 [PMID 11432869, 12811560, 14598172, 15383652].
SLC17A7 catalyses a step that precedes the step catalysed by CFAP410 [PMID 1968061, 11432869, 12811560, 15383652]; MARK1 [PMID 1968061, 11432869, 12811560, 15383652]; PFKL [PMID 1968061, 11432869, 12811560, 15383652]; PFKM [PMID 1968061, 11432869, 12811560, 15383652]; PFKP [PMID 1968061, 11432869, 12811560, 15383652]; SLC1A1 [PMID 11242046, 11432869, 12519779, 12811560, 14530974, 15383652 and 5 more]; SLC1A2 [PMID 11242046, 11432869, 12519779, 12811560, 14530974, 14730707 and 6 more]; SLC1A4 [PMID 11432869, 11824937, 12811560, 14502423, 15383652]; SLC1A6 [PMID 11242046, 11432869, 12519779, 12811560, 14530974, 15383652 and 5 more]; SLC1A7 [PMID 11242046, 11432869, 12519779, 12811560, 14530974, 15383652 and 5 more]; SLC25A20 [PMID 10823827, 11432869, 12811560, 15383652].
SLC17A7 controls transport of the chemical L-glutamate(1-) [PMID 8632143, 9701566, 10440375, 11001057, 11432869, 11698620 and 11 more].